EC 3.1.1.43, alpha-amino-acid esterase (SABIO-RK enzyme)
Other names: alpha-amino-acid-ester aminoacylhydrolase; alpha-amino acid ester hydrolase
Class: Hydrolases > Acting on ester bonds > Carboxylic ester hydrolases

Reactions measured:
- H2O + alpha-Amino acid ester <-> Alcohol + alpha-Amino acid
- H2O + Valacyclovir <-> L-Valine + Acyclovir
- H2O + 5'-L-Phenylalanyl-floxuridine <-> L-Phenylalanine + 5-Fluorodeoxyuridine
- H2O + 5'-D-Phenylalanyl-floxuridine <-> D-Phenylalanine + 5-Fluorodeoxyuridine
- H2O + 5'-L-Prolyl-floxuridine <-> L-Proline + 5-Fluorodeoxyuridine
- H2O + 5'-D-Valyl-floxuridine <-> D-Valine + 5-Fluorodeoxyuridine
- H2O + 5'-L-Valyl-floxuridine <-> L-Valine + 5-Fluorodeoxyuridine
- H2O + 3'-L-Valyl-floxuridine <-> L-Valine + 5-Fluorodeoxyuridine
- H2O + 5'-L-Phenylalanyl-2-bromo-5,6-dichloro-1-(beta-D-ribofuranosyl)benzimidazole <-> L-Phenylalanine + 2-Bromo-5,6-dichloro-1-(beta-D-ribofuranosyl)benzimidazole